Cdan1 mouse PMID:34234691
Organism: Mus musculus
Type: Gene Ontology causal activity model
Gene products: Cdan1, Gata2, Runx1, Spi1

Steps, upstream to downstream:
1. activity of Cdan1 [PMID 34234691]
   is causally upstream of or within step 2 (heterochromatin formation) [PMID 34234691]

2. heterochromatin formation
   occurs in: erythroblast [PMID 34234691]

3. activity of Cdan1 [PMID 34234691]
   is causally upstream of or within in utero embryonic development [PMID 34234691]

4. activity of Cdan1 [PMID 34234691]
   is causally upstream of or within primitive erythrocyte differentiation [PMID 34234691]

5. activity of Cdan1 [PMID 34234691]
   is causally upstream of or within step 6 (cell morphogenesis) [PMID 34234691]

6. cell morphogenesis
   occurs in: primitive red blood cell [PMID 34234691]

7. activity of Cdan1 [PMID 34234691]
   is causally upstream of or within step 8 (cell maturation) [PMID 34234691]

8. cell maturation
   occurs in: primitive erythroid progenitor [PMID 34234691]

9. activity of Cdan1 [PMID 34234691]
   is causally upstream of or within step 10 (gene expression) [PMID 34234691]

10. gene expression
   input: Gata2 [PMID 34234691]; Spi1 [PMID 34234691]; Runx1 [PMID 34234691]